superpathway of thiamine diphosphate biosynthesis III (eukaryotes)

Organisms with evidence: Arabidopsis thaliana col, Plasmodium falciparum, Saccharomyces cerevisiae
Source: MetaCyc
The source copy stores no step order; order and directions below are inferred from shared metabolites.

Identifier: THISYNARA-PWY
Synonyms: vitamin B1 biosynthesis IV (eukaryotes); thiamine diphosphate biosynthesis (plants)
Pathway class: Thiamine Biosynthesis
Sub-pathways: thiazole component of thiamine diphosphate biosynthesis III; thiamine diphosphate biosynthesis IV (eukaryotes); 4-amino-2-methyl-5-diphosphomethylpyrimidine biosynthesis I
Expected taxonomic range: Alveolata; Fungi; Viridiplantae
References: PMID 17174261, 17611796, 8541506, 11575719, 10982425, 16912043, 9349287, 11607160, 9700068, 18332905, 15326535, 8790291, 9367751, 12943234, 18048325, 15897230, 8771789, 8432721, 7961415

Summary:
General Background

Thiamin diphosphate, also known as vitamin B1, is known to play a fundamental role in energy metabolism. It is an essential cofactor for a variety of enzymes such as transketolase, pyruvate dehydrogenase, pyruvate decarboxylase, and α-ketoglutarate dehydrogenase [PMID 15326535]. Its discovery followed from the original early research on the anti-beriberi factor found in rice bran. Beriberi, a neurological disease, was particularly prevalent in Asia, where the refining of rice resulted in the removal of the thiamin-containing husk [Begley96]. Thiamin is synthesized de novo by microorganisms, plants and some lower eukaryotes (e.g. Plasmodium ), but not by higher eukaryotes, which must obtain it through their diet.

About This Pathway

The thiamin biosynthesis pathway illustrated here has been most extensively studied in the yeast Saccharomyces cerevisiae and the plant Arabidopsis thaliana col.

Thiamin phosphate is formed by the coupling of two moieties, the pyrimidine 4-amino-2-methyl-5-diphosphomethylpyrimidine and the thiazole 4-methyl-5-(2-phosphonooxyethyl)thiazole, which are produced by two different pathways. In eukaryotes thiamin phosphate is first dephosphorylated intothiamin, which is diphosphorylated to thiamin diphosphate, the activive form of thiamin.

The occurrence of thiamine triphosphate in plants has also been demonstrated; however the physiological function of that compound remains to be shown [PMID 12943234].

While many of the enzymes involved in eukaryotic thiamin biosynthesis have been identified, most of the enzymes have not been extensively characterized at a biochemical level. Moreover, several steps in the pathway require further clarification. For example, the source of the sulfur in thiazole has not been identified, and the gene encoding the putative TMP phosphatase has not been discovered.

The subcellular compartmentalization of thiamin biosynthesis is also a subject of on-going investigation. The Arabidopsis proteins TH1, ThiC, and TH1 all localize to the chloroplasts [PMID 18048325, 18332905, 17174261, 11575719], but THI1 can also localize to the mitochondria [PMID 11575719]. The downstream TPK1 and TPK2 enzymes are both cytosolic in Arabidopsis [PMID 17611796], suggesting that intermediates in the vitamin B1 biosynthesis pathway may need to be transported out of organelles for thiamin diphosphate synthesis to be completed. In addition, because TPP is used as a cofactor for enzymes present in different organelles, TPP transporters likely exist as well [PMID 17611796].

Reactions in order:
1. S-adenosyl-L-methionine + 5-amino-1-(5-phospho-β-D-ribosyl)imidazole => 4-amino-2-methyl-5-(phosphooxymethyl)pyrimidine + 5'-deoxyadenosine + L-methionine + formate + carbon monoxide + 3 H+ (EC 4.1.99.17; PYRIMSYN1-RXN)
   enzyme: phosphomethylpyrimidine synthase [Bacillus subtilis], encoded by thiC (BSU08790); inhibited by thiamine, 4-amino-2-methyl-5-(phosphooxymethyl)pyrimidine
   enzyme: phosphomethylpyrimidine synthase [Caulobacter vibrioides], encoded by thiC (CC_2029); cofactors: a [4Fe-4S] iron-sulfur cluster
   enzyme: phosphomethylpyrimidine synthase [Arabidopsis thaliana], encoded by THIC (At2g29630); located in chloroplast, chloroplast stroma
   enzyme: phosphomethylpyrimidine synthase [Escherichia coli], encoded by thiC (b3994); cofactors: S-adenosyl-L-methionine, NAD(P)H, NADPH, NADH; located in cytosol
2. 4-amino-2-methyl-5-(phosphooxymethyl)pyrimidine + ATP => 4-amino-2-methyl-5-(diphosphooxymethyl)pyrimidine + ADP (EC 2.7.4.7; PYRIMSYN3-RXN)
   enzyme: HMP-P kinase [Saccharomyces cerevisiae], encoded by THI20 (YOL055C)
   enzyme: phosphomethylpyrimidine kinase [Escherichia coli], encoded by thiD (b2103); located in cytosol
   enzyme: hydroxymethylpyrimidine phosphate (HMP-P) kinase [Saccharomyces cerevisiae], encoded by THI21 (YPL258C)
   enzyme: 4-amino-2-methyl-5-hydroxymethylpyrimidine phosphate kinase [Arabidopsis thaliana], encoded by TH1 (At1g22940)
   enzyme: 4-amino-2-methyl-5-phosphomethylpyrimidine kinase [Bacillus subtilis], encoded by thiD (BSU11710)
3. glycine + a [protein]-L-cysteine + NAD+ => ADP-5-ethyl-4-methylthiazole-2-carboxylate + nicotinamide + a [protein]-2-aminoprop-2-enoate + 3 H2O + 2 H+ (EC 2.4.2.60; RXNQT-4300)
   enzyme: cysteine-dependent adenosine diphosphate thiazole synthase [Haloferax volcanii], encoded by thi4 (HVO_0665)
   enzyme: cysteine-dependent adenosine diphosphate thiazole synthase [Saccharomyces cerevisiae], encoded by THI4 (YGR144W)
   enzyme: cysteine-dependent adenosine diphosphate thiazole synthase [Arabidopsis thaliana], encoded by THI1 (At5g54770)
4. ADP-5-ethyl-4-methylthiazole-2-carboxylate + H2O => AMP + 4-methyl-5-(2-phosphooxyethyl)thiazole + CO2 + H+ (RXNQT-4301)
   enzyme: 4-methyl-5-(2-phosphonooxyethyl)thiazole synthase [Saccharomyces cerevisiae], encoded by THI4 (YGR144W)
   enzyme: 4-methyl-5-(β-hydroxyethyl)thiazole phosphate synthase [Arabidopsis thaliana], encoded by THI1 (At5g54770)
5. 4-methyl-5-(2-phosphooxyethyl)thiazole + 4-amino-2-methyl-5-(diphosphooxymethyl)pyrimidine + H+ => thiamine phosphate + diphosphate (EC 2.5.1.3; THI-P-SYN-RXN)
   enzyme: thiamine phosphate synthase [Escherichia coli], encoded by thiE (b3993); cofactors: Mg2+; inhibited by ATP, Nω-phosphocreatine, ADP, diphosphate, phosphoenolpyruvate, acetyl phosphate, CTP, UTP, GTP; located in cytosol
   enzyme: thiamine monophosphate pyrophosphorylase [Arabidopsis thaliana], encoded by TH1 (At1g22940)
   enzyme: TMP diphosphorylase [Saccharomyces cerevisiae], encoded by THI6 (YPL214C); inhibited by p-chloromercuribenzoate
   enzyme: thiamine-phosphate diphosphorylase [Bacillus subtilis], encoded by thiE (BSU38290)
   follows step 2
6. thiamine phosphate + H2O => thiamine + phosphate (EC 3.1.3.100; RXNQT-4191)
   enzyme: thiamine phosphate phosphatase [Arabidopsis thaliana], encoded by TH2 (At5g32470); located in cytosol
   enzyme: thiamin phosphate phosphatase [Arabidopsis thaliana], encoded by AT4G29530 (At4g29530)
   enzyme: thiamine monophosphate phosphatase, gene not recorded
   enzyme: acid phosphatase, encoded by rsgA
7. thiamine + ATP => H+ + thiamine diphosphate + AMP (EC 2.7.6.2; THIAMIN-PYROPHOSPHOKINASE-RXN)
   enzyme: thiamine pyrophosphokinase, gene not recorded
   enzyme: thiamine pyrophosphokinase [Saccharomyces cerevisiae], encoded by THI80 (YOR143C)
   enzyme: thiamine pyrophosphokinase [Bacillus subtilis], encoded by thiN (BSU15800)
   enzyme: thiamine pyrophosphokinase [Arabidopsis thaliana], encoded by TPK2 (At2g44750), TPK1 (At1g02880)
   enzyme: thiamine diphosphokinase, encoded by thiN

Genes (18): thiC, THIC, THI20, thiD, THI21, TH1, thi4, THI4, THI1, thiE, THI6, TH2, AT4G29530, rsgA, THI80, thiN, TPK2, TPK1
